EC 6.1.1.10: methionine-tRNA ligase (BRENDA) (part 7 of 7)
Reaction: ATP + L-methionine + tRNAMet = AMP + diphosphate + L-methionyl-tRNAMet

Protein in Lupinus sp.: yellow lupin [Joachimiak 1978]
Substrates and products in Lupinus sp.: ATP + L-methionine + tRNAMet -> AMP + diphosphate + L-methionyl-tRNAMet [Joachimiak 1978]; methionine-dependent ATP-diphosphate exchange [Joachimiak 1978]
KM in Lupinus sp.: 0.00025 mM for tRNAMet [Joachimiak 1978]; 0.015 mM for Met [Joachimiak 1978]; 0.09 mM for ATP [Joachimiak 1978]
Specific activity in Lupinus sp.: 0.0462 µmol/min/mg [Joachimiak 1978]
Source tissue in Lupinus sp.: seed [Joachimiak 1978]
Subunits in Lupinus sp.: dimer (2 * 85000, SDS-PAGE) [Joachimiak 1978]
Molecular weight in Lupinus sp.: 85000 Da (2 * 85000, SDS-PAGE) [Joachimiak 1978]; 170000 Da (gel filtration) [Joachimiak 1978]
pH optimum in Lupinus sp.: 8 [Joachimiak 1978]

Protein in Rattus norvegicus: studied in [Ogata 1996, Ogata 1991a, Ogata 1991b, Dickman 1977]
Substrates and products in Rattus norvegicus: ATP + L-methionine + tRNAMet -> AMP + diphosphate + L-methionyl-tRNAMet [Ogata 1996, Ogata 1991a, Ogata 1991b, Dickman 1977]; methionine-dependent ATP-diphosphate exchange [Ogata 1991b]
Activators (+) in Rattus norvegicus: 5SrRNA (positive effector of MetRS, markedly enhances the MetRS activity in the MetRS complex) [Ogata 1996, Ogata 1991b]; 5SrRNA (5SrRNA may be present as 5SrRNA-L5 protein complex) [Ogata 1991b]
Specific activity in Rattus norvegicus: 0.11 µmol/min/mg (MettRNA) [Ogata 1991a]; 0.044 µmol/min/mg [Dickman 1977]
Localisation in Rattus norvegicus: cytosol [Dickman 1977]
Source tissue in Rattus norvegicus: liver [Ogata 1996, Ogata 1991a, Ogata 1991b, Dickman 1977]
Purification in Rattus norvegicus: aminoacyl-tRNA synthetase complex [Ogata 1991a]

Protein in Ovis aries: studied in [Kellermann 1978a, Kellermann 1978b]
Substrates and products in Ovis aries: ATP + L-methionine + tRNAMet -> AMP + diphosphate + L-methionyl-tRNAMet [Kellermann 1978a, Kellermann 1978b]
Specific activity in Ovis aries: 0.405 µmol/min/mg [Kellermann 1978a]; 0.675 µmol/min/mg [Kellermann 1978b]
Source tissue in Ovis aries: mammary gland [Kellermann 1978a]; liver [Kellermann 1978b]
Subunits in Ovis aries: monomer (1 * 78000, SDS-PAGE, fully active monomeric enzyme derived from high-molecular-weight complexes by controlled proteolysis) [Kellermann 1978a]
Molecular weight in Ovis aries: 78000 Da (1 * 78000, SDS-PAGE, fully active monomeric enzyme derived from high-molecular-weight complexes by controlled proteolysis) [Kellermann 1978a]
Storage in Ovis aries: -20°C, potassium phosphate buffer, pH 7.5, 50% glycerol, 1 mM dithioerythritol, stable for at least 6 months [Kellermann 1978a, Kellermann 1978b]
Purification in Ovis aries: fully active monomeric enzyme derived from high-molecular-weight complexes by controlled proteolysis, trypsin-treatment [Kellermann 1978a, Kellermann 1978b]

Protein in Bacillus anthracis: UM23C1-1and GRI strains, genes metS1 and metS2 [Kedar 2007]
Natural substrates and products in Bacillus anthracis: ATP + L-methionine + tRNAMet -> AMP + diphosphate + L-methionyl-tRNAMet (essentiality of the metS1, nonessentiality of the metS2 for vegetative growth) [Kedar 2007]
Substrates and products in Bacillus anthracis: ATP + L-methionine + tRNAMet -> AMP + diphosphate + L-methionyl-tRNAMet [Kedar 2007]
Cofactors in Bacillus anthracis: ATP [Kedar 2007]
Metals and ions in Bacillus anthracis: Mg2+ [Kedar 2007]
Variants in Bacillus anthracis: gene replacement mutagenesis, downregulation of metS1 by its antisense construct, xylose-induced antisense expression, antisense orientation is identified for the metS1 allele, while no such orientation bias is seen for the metS2 allele, attenuation of MetS1 enzyme expression hypersensitizes Bacillus anthracis cells to a MetS-specific antimicrobial compound Rx-000019, but not to other antibiotics that affect cell wall assembly, fatty acid biosynthesis, protein translation, or DNA replication, overview [Kedar 2007]
Cloning in Bacillus anthracis: genes metS1 and metS2, library construction, subcloning in Escherichia coli strains DH5alpha and INV110 [Kedar 2007]
Application in Bacillus anthracis: pharmacology (the enzyme is an important antibiotic target) [Kedar 2007]
Names used in Bacillus anthracis: methionyl-tRNA synthetase [Kedar 2007]; MetS [Kedar 2007]

Protein in Burkholderia thailandensis: metG (Q2T087) [Yi 2018]
Natural substrates and products in Burkholderia thailandensis: ATP + L-methionine + tRNAMet -> AMP + diphosphate + L-methionyl-tRNAMet [Yi 2018]
Cofactors in Burkholderia thailandensis: ATP [Yi 2018]
Variants in Burkholderia thailandensis: F316S (the mutant exhibits a significantly reduced growth rate compared with the wild type) [Yi 2018]; F501L (the mutant exhibits a significantly reduced growth rate compared with the wild type) [Yi 2018]; L216P (the mutant exhibits a significantly reduced growth rate compared with the wild type) [Yi 2018]; P27S (the mutant exhibits a significantly reduced growth rate compared with the wild type) [Yi 2018]; R424P (the mutant exhibits a significantly reduced growth rate compared with the wild type) [Yi 2018]
Names used in Burkholderia thailandensis: MetG [Yi 2018]; methionyl-tRNA synthetase [Yi 2018]

Protein in Nanoarchaeum equitans: metG (Q74MZ1) [Suzuki 2017]
Natural substrates and products in Nanoarchaeum equitans: ATP + L-methionine + tRNAMet -> AMP + diphosphate + L-methionyl-tRNAMet [Suzuki 2017]
Substrates and products in Nanoarchaeum equitans: binding of the enzyme to the split 3'-half tRNA species is stronger than to that of the 5'-half species [Suzuki 2017]
Cofactors in Nanoarchaeum equitans: ATP [Suzuki 2017]
Subunits in Nanoarchaeum equitans: homodimer [Suzuki 2017]
Crystal structure in Nanoarchaeum equitans: hanging drop vapor diffusion method, using 30% (w/v) PEG 4000, 0.2 M ammonium acetate, 0.1 M sodium acetate trihydrate (pH 4.6) [Suzuki 2017]
Cloning in Nanoarchaeum equitans: expressed in BL21-Codon Plus(DE3)-RIL cells [Suzuki 2017]
Purification in Nanoarchaeum equitans: Ni-NTA agarose column chromatography and Blue Sepharose 6 gel filtration [Suzuki 2017]
Names used in Nanoarchaeum equitans: methionyl-tRNA synthetase [Suzuki 2017]; MetRS [Suzuki 2017]

Protein in Aquifex aeolicus: studied in [Nakanishi 2005]
Natural substrates and products in Aquifex aeolicus: ATP + L-methionine + tRNAMet <=> AMP + diphosphate + L-methionyl-tRNAMet [Nakanishi 2005]
Substrates and products in Aquifex aeolicus: ATP + L-methionine + tRNAMet <=> AMP + diphosphate + L-methionyl-tRNAMet (structural basis for anticodon recognition by the enzyme, catalytic Rossmann fold domain) [Nakanishi 2005]
Cofactors in Aquifex aeolicus: ATP [Nakanishi 2005]
Localisation in Aquifex aeolicus: mitochondrion [Nakanishi 2005]
Subunits in Aquifex aeolicus: structure analysis, catalytic Rossmann fold domain [Nakanishi 2005]
Crystal structure in Aquifex aeolicus: enzyme-mitochondrial tRNAMet complex with or without methionyl sulfamoyl adenosine, X-ray diffraction structure determination and analysis at 2.7 A resolution [Nakanishi 2005]
Names used in Aquifex aeolicus: methionyl-tRNA synthetase [Nakanishi 2005]; MetRS [Nakanishi 2005]

Protein in Paracoccus denitrificans 8944: studied in [Burnell 1977]
Substrates and products in Paracoccus denitrificans 8944: ATP + L-methionine + tRNAMet -> AMP + diphosphate + L-methionyl-tRNAMet [Burnell 1977]; ATP + methionine + hydroxylamine -> methionine hydroxamate + AMP + diphosphate [Burnell 1977]; ATP + selenomethionine + tRNAMet -> AMP + diphosphate + selenomethionyl-tRNAMet [Burnell 1977]; methionine-dependent ATP-diphosphate exchange [Burnell 1977]; also catalyzes L-homocysteine, L-selenocysteine and norleucine-dependent ATP-diphosphate exchange [Burnell 1977]

Protein in Haloferax volcanii WFD11: studied in [Ramesh 2001]
Natural substrates and products in Haloferax volcanii WFD11: ATP + L-methionine + tRNAMet <=> AMP + diphosphate + L-methionyl-tRNAMet (protein biosynthesis in archaea is initiated with methionine not with formylmethionine) [Ramesh 2001]; ATP + L-valine + tRNAMetG34C36 <=> AMP + diphosphate + L-valyl-tRNAMetG34C36 (CAU to GAC anticodon mutant initiator tRNAMet, reduced reverse, i.e. deacetylation, reaction) [Ramesh 2001]; no activity with the CAU to CUA initiator tRNAMet mutant in vivo [Ramesh 2001]
Substrates and products in Haloferax volcanii WFD11: ATP + L-methionine + tRNAMet <=> AMP + diphosphate + L-methionyl-tRNAMet [Ramesh 2001]; ATP + L-valine + tRNAMetG34C36 <=> AMP + diphosphate + L-valyl-tRNAMetG34C36 (anticodon mutant initiator tRNAMet, reduced reverse, i.e. deacetylation, reaction) [Ramesh 2001]

Protein in Enterococcus faecium / Staphylococcus epidermidis: studied in [Jarvest 2004]
Inhibitors (-) in Enterococcus faecium / Staphylococcus epidermidis: inhibition mechanism, the quinolone moiety of the right hand side pharmacophore is crucial for enzyme inhibition, overview [Jarvest 2004]; N-(6,8-dibromo-1,2,3,4-tetrahydroquinolin-4-yl)-N'-1H-imidazo[4,5-b]pyridin-2-ylpropane-1,3-diamine [Jarvest 2004]
Names used in Enterococcus faecium / Staphylococcus epidermidis: Methionyl tRNA synthetase [Jarvest 2004]; MRS [Jarvest 2004]

Protein in Cricetulus griseus: studied in [Jakubowski 1993]
Substrates and products in Cricetulus griseus: ATP + L-methionine + tRNAMet -> AMP + diphosphate + L-methionyl-tRNAMet [Jakubowski 1993]; homocysteine thiolactone is formed as a product of an error-editing reaction, which prevents incorporation of homocysteine into tRNA and protein (not enzyme from temperature-sensitive mutant of CHO-cells, at non-permissive temperature) [Jakubowski 1993]
Source tissue in Cricetulus griseus: ovary (CHO) [Jakubowski 1993]

Protein in Thermus thermophilus HB8 / ATCC 27634 / DSM 579: HB8 [Kohda 1984, Kohda 1987]; class Ia enzyme [Sugiura 2000]
Natural substrates and products in Thermus thermophilus HB8 / ATCC 27634 / DSM 579: ATP + L-methionine + tRNAMet -> AMP + diphosphate + L-methionyl-tRNAMet [Sugiura 2000]
Substrates and products in Thermus thermophilus HB8 / ATCC 27634 / DSM 579: ATP + L-methionine + tRNAMet -> AMP + diphosphate + L-methionyl-tRNAMet [Kohda 1984, Kohda 1987]

Protein in Clostridioides difficile 630: metG (Q181D9) [Al-Moubarak 2010]
Natural substrates and products in Clostridioides difficile 630: ATP + L-methionine + tRNAMet -> AMP + diphosphate + L-methionyl-tRNAMet [Al-Moubarak 2010]
Substrates and products in Clostridioides difficile 630: ATP + L-methionine + tRNAMet -> AMP + diphosphate + L-methionyl-tRNAMet (active site analysis and docking study, overview. Key residues are His53, Asp51 and Lys56 consistently forming H-bonding interactions with the carboxylic acid moiety of methionine. Ile12 forms a hydrogen bond with this moiety in different dockings and the residues Ile224, Val226 and Ala230 form a hydrophobic pocket) [Al-Moubarak 2010]; Met-tRNA anticodon interactions with the MetRS homology model, overview [Al-Moubarak 2010]

Protein in Escherichia coli EM: studied in [Koch 1974]
Substrates and products in Escherichia coli EM: ATP + L-methionine + tRNAMet -> AMP + diphosphate + L-methionyl-tRNAMet [Koch 1974]

Protein in Trypanosoma brucei 927: Tb10.70.6470 (Q38C91) [Huang 2016, Koh 2014]
Natural substrates and products in Trypanosoma brucei 927: ATP + L-methionine + tRNAMet -> AMP + diphosphate + L-methionyl-tRNAMet [Huang 2016, Koh 2014]

Protein in Clostridioides difficile 1813: studied in [Eissa 2016]
Natural substrates and products in Clostridioides difficile 1813: ATP + L-methionine + tRNAMet -> AMP + diphosphate + L-methionyl-tRNAMet [Eissa 2016]

Protein in Caenorhabditis elegans N2 Bristol: studied in [Alriyami 2014]
Natural substrates and products in Caenorhabditis elegans N2 Bristol: ATP + L-methionine + tRNAMet -> AMP + diphosphate + L-methionyl-tRNAMet [Alriyami 2014]

Protein in Brucella melitensis 2308: metG (Q2YQ76) (biovar Abortus) [Ojo 2016]
Natural substrates and products in Brucella melitensis 2308: ATP + L-methionine + tRNAMet -> AMP + diphosphate + L-methionyl-tRNAMet [Ojo 2016]

References:
[Ogata 1996] Ogata, K.; Ohno, R.; Morioka, S.; Terao, K. Further study on association of 5SrRNA-L5 protein complex and methionyl-tRNA to methionyl-tRNA synthetase in the macromolecular aminoacyl-tRNA synthetase complex (1996), J. Biochem., 120, 869-880.
[Ogata 1991a] Ogata, K.; Kurahashi, A.; Tanaka, S.; Ohsue, H.; Terao, K. Occurence of 5SrRNA in high molecular weight complexes of aminoacyl-tRNA synthetases in a rat liver supernatant (1991), J. Biochem., 110, 1030-1036.
[Ogata 1991b] Ogata, K.; Kurahashi, A.; Kenmochi, N.; Terao, K. Role of 5SrRNA as a positive effector of some aminoacyl-tRNA synthetases in macromolecular complexes, with specific reference to methionyl-tRNA synthetase (1991), J. Biochem., 110, 1037-1044.
[Jakubowski 1993] Jakubowski, H.; Goldman, E. Synthesis of homocysteine thiolactone by methionyl-tRNA synthetase in cultured mammalian cells (1993), FEBS Lett., 317, 237-240.
[Koch 1974] Koch, G.L.E.; Bruton, C.J. The subunit structure of methionyl-tRNA synthetase from Escherichia coli (1974), FEBS Lett., 40, 180-182.
[Burnell 1977] Burnell, J.N.; Whatley, F.R. Sulphur metabolism in Paracoccus denitrificans. Purification, properties and regulation of cysteinyl- and methionyl-tRNA synthetase (1977), Biochim. Biophys. Acta, 481, 266-278.
[Dickman 1977] Dickman, S.R.; Boll, D.J. Differential purification of methionine-tRNA synthetase and lysine-tRNA synthetase from rabbit liver (1977), Biochem. Biophys. Res. Commun., 78, 1191-1197.
[Kellermann 1978a] Kellermann, O.; Viel, C.; Waller, J.P. Methionyl-tRNA synthetase from sheep mammary gland. Purification of a fully active monomeric enzyme derived from high-molecular-weight complexes by controlled proteolysis (1978), Eur. J. Biochem., 88, 197-204.
[Kellermann 1978b] Kellermann, O.; Brevet, A.; Tonetti, H.; Waller, J.P. Methionyl-tRNA synthetase from sheep liver. Purification of a fully active monomer derived from high-molecular-weight complexes by trypsin treatment (1978), Eur. J. Biochem., 88, 205-210.
[Joachimiak 1978] Joachimiak, A.; Barciszewski, J.; Twardowski, T.; Barciszewska, M.; Wiewiorowski, M. Purification and properties of methionyl-tRNA synthetase from yellow lupine seeds (1978), FEBS Lett., 93, 51-54.
[Kohda 1984] Kohda, D.; Yokoyama, S; Miyazawa, T. Thermostable valyl-tRNA, isoleucyl-tRNA and methionyl-tRNA synthetases from an extreme thermophile Thermus thermophilus HB8. Protein structure and Zn2+ binding (1984), FEBS Lett., 174, 20-23.
[Kohda 1987] Kohda, D.; Yokoyama, S.; Miyazawa, T. Functions of isolated domains of methionyl-tRNA synthetase from an extreme thermophile, Thermus thermophilus HB8 (1987), J. Biol. Chem., 262, 558-563.
[Ramesh 2001] Ramesh, V.; RajBhandary, U.L. Importance of the anticodon sequence in the aminoacylation of tRNAs by methionyl-tRNA synthetase and by valyl-tRNA synthetase in an archaebacterium (2001), J. Biol. Chem., 276, 3660-3665.
[Sugiura 2000] Sugiura, I.; Nureki, O.; Ugaji-Yoshikawa, Y.; Kuwabara, S.; Shimada, A.; Tateno, M.; Lorber, B.; Giege, R.; Moras, D.; Yokoyama, S.; Konno, M. The 2.0 A crystal structure of Thermus thermophilus methionyl-tRNA synthetase reveals two RNA-binding modules (2000), Structure, 8, 197-208.
[Jarvest 2004] Jarvest, R.L.; Armstrong, S.A.; Berge, J.M.; Brown, P.; Elder, J.S.; Brown, M.J.; Copley, R.C.; Forrest, A.K.; Hamprecht, D.W.; O'Hanlon, P.J.; Mitchell, D.J.; Rittenhouse, S.; Witty, D.R. Definition of the heterocyclic pharmacophore of bacterial methionyl tRNA synthetase inhibitors: potent antibacterially active non-quinolone analogues (2004), Bioorg. Med. Chem. Lett., 14, 3937-3941.
[Nakanishi 2005] Nakanishi, K.; Ogiso, Y.; Nakama, T.; Fukai, S.; Nureki, O. Structural basis for anticodon recognition by methionyl-tRNA synthetase (2005), Nat. Struct. Mol. Biol., 12, 931-932.
[Kedar 2007] Kedar, G.C.; Brown-Driver, V.; Reyes, D.R.; Hilgers, M.T.; Stidham, M.A.; Shaw, K.J.; Finn, J.; Haselbeck, R.J. Evaluation of the metS and murB loci for antibiotic discovery using targeted antisense RNA expression analysis in Bacillus anthracis (2007), Antimicrob. Agents Chemother., 51, 1708-1718.
[Al-Moubarak 2010] Al-Moubarak, E.; Simons, C. A homology model for Clostridium difficile methionyl tRNA synthetase: active site analysis and docking interactions (2010), J. Mol. Model., 17, 1679-1693.
[Huang 2016] Huang, W.; Zhang, Z.; Barros-Alvarez, X.; Koh, C.Y.; Ranade, R.M.; Gillespie, J.R.; Creason, S.A.; Shibata, S.; Verlinde, C.L.M.J.; Hol, W.G.J.; Buckner, F.S.; Fan, E. Structure-guided design of novel Trypanosoma brucei methionyl-tRNA synthetase inhibitors (2016), Eur. J. Med. Chem., 124, 1081-1092 .
[Yi 2018] Yi, H.; Lee, H.; Cho, K.H.; Kim, H.S. Mutations in MetG (methionyl-tRNA synthetase) and TrmD [tRNA (guanine-N1)-methyltransferase] conferring meropenem tolerance in Burkholderia thailandensis (2018), J. Antimicrob. Chemother., 73, 332-338 .
[Eissa 2016] Eissa, A.G.; Blaxland, J.A.; Williams, R.O.; Metwally, K.A.; El-Adl, S.M.; Lashine, E.L.-S.M.; Baillie, L.W.; Simons, C. Targeting methionyl tRNA synthetase design, synthesis and antibacterial activity against Clostridium difficile of novel 3-biaryl-N-benzylpropan-1-amine derivatives (2016), J. Enzyme Inhib. Med. Chem., 31, 1694-1697 .
[Suzuki 2017] Suzuki, H.; Kaneko, A.; Yamamoto, T.; Nambo, M.; Hirasawa, I.; Umehara, T.; Yoshida, H.; Park, S.Y.; Tamura, K. Binding properties of split tRNA to the C-terminal domain of methionyl-tRNA synthetase of Nanoarchaeum equitans (2017), J. Mol. Evol., 84, 267-278 .
[Alriyami 2014] Alriyami, M.Z.; Jones, M.R.; Johnsen, R.C.; Banerjee, Y.; Baillie, D.L. Let-65 is cytoplasmic methionyl tRNA synthetase in C. elegans (2014), Meta Gene, 2, 819-830 .
[Koh 2014] Koh, C.Y.; Kim, J.E.; Wetzel, A.B.; de van der Schueren, W.J.; Shibata, S.; Ranade, R.M.; Liu, J.; Zhang, Z.; Gillespie, J.R.; Buckner, F.S.; Verlinde, C.L.; Fan, E.; Hol, W.G. Structures of Trypanosoma brucei methionyl-tRNA synthetase with urea-based inhibitors provide guidance for drug design against sleeping sickness (2014), PLoS Negl. Trop. Dis., 8, e2775 .
[Ojo 2016] Ojo, K.K.; Ranade, R.M.; Zhang, Z.; Dranow, D.M.; Myers, J.B.; Choi, R.; Nakazawa Hewitt, S.; Edwards, T.E.; Davies, D.R.; Lorimer, D.; Boyle, S.M.; Barrett, L.K.; Buckner, F.S.; Fan, E.; Van Voorhis, W.C. Brucella melitensis methionyl-tRNA-synthetase (MetRS), a potential drug target for brucellosis (2016), PLoS ONE, 11, e0160350 .